Predicted human protein complexes, hu.MAP 2.0, confidence level 4 of 5 (1 is the highest)

Complex 01258: DCP1A, PNRC1, MARF1, DCP1B, EDC4, DDX6, EDC3, DCP2
Complex 01260: ABCD1, JAG2, VASN
Complex 01261: CLEC4A, ACAT2, NUTF2, AIP
Complex 01266: ATP5IF1, ATP5F1B, ATP5F1E, ATP5F1D, ATP5ME, ATP5PF, ATP5MF, ATPAF1, ATP5MG, ATP5PO, ATP5PD, ATP5PB, CERS2
Complex 01267: PPP2R5B, PPP2R5C, PPP2R5E, PPP2R5A, FAM43A, WNT3A, WNT3
Complex 01270: ATP6V0A2, ATP6V0D2, ATP6V0A1, ATP6V0D1, ATP6AP1, TMEM199, ATP6AP2, ATP6V0C, CCDC115, TCIRG1, VMA21
Complex 01276: TP53BP2, RASSF8, ZNF639, PARD6B, FRMD6, PRKCI, PARD3
Complex 01279: INO80D, INO80E, INO80, NFRKB, ACTR5, ACTR8
Complex 01285: NUP153, KPNA1, CDCA2, NUP50, KPNA6, NUP98, KPNB1, KPNA2
Complex 01288: PDIA4, SUOX, XDH
Complex 01292: USPL1, MLLT1, MLLT3, AFF1, ICE1, TC2N, ELL2, AFF4, EAF1, ELL3, EAF2, ELL
Complex 01300: HNRNPAB, ENGASE, MESD
Complex 01301: TCP11L1, TUBB2B, TUBB4A, TUBB2A, TUBA4A, TUBB3, TUBB, TBCD, CAD
Complex 01303: ZNF451, ZBTB10, BATF3, BACH2, RTL6, MAFF
Complex 01305: FAAP24, CENPX
Complex 01307: LRRFIP2, IQGAP3, MYO18A, MYL12B, MYH14, MYL6
Complex 01313: FAM98B, EFL1
Complex 01315: NEDD4L, WBP1
Complex 01317: CAPNS2, LIX1L
Complex 01319: SERPINB8, SERPINB6, SERPINB9, CLEC4A, KYAT1, PGM3
Complex 01320: ZNF589, NOTCH2, ZNF268, MAML1, RBPJ
Complex 01321: SERPINH1, STIM2, CSRP1, KHSRP, HMGCL
Complex 01325: ARPP19, FKBP1A
Complex 01328: APEX1, SMU1, IK
Complex 01329: GTF2H2C;GTF2H2C_2, PTS, GTF2H2C
Complex 01330: SERPINB13, ERMAP, BSDC1, ROR1
Complex 01331: KTI12, GSTO1, PLBD2, MIX23
Complex 01333: ATXN1L, CLASRP
Complex 01339: ZNF423, ZG16B
Complex 01340: SRP68, SRP54, SRP19
Complex 01344: WDR12, BOP1, BRD2, PES1, H1-6
Complex 01345: CTNNBL1, CCDC12, BCAS2, PPWD1
Complex 01346: CPA4, LXN
Complex 01347: TNFRSF17, OTULINL, TARBP1
Complex 01350: FBXW11, CDC25B, TFAP4
Complex 01352: DCUN1D1, PITPNA, KCTD6, UBE2M
Complex 01355: C1orf50, AHCY
Complex 01356: CEBPZ, NOC2L
Complex 01364: ZNF219, P3H2, CHD5
Complex 01373: NDUFA12, UQCRFS1, NDUFB10, NDUFB11, MT-ND5, GOLT1B, NDUFA7, NDUFB5, NDUFV2, MT-ND1, NDUFA2, NDUFS2, NDUFS6, STOML2, NDUFS4, NDUFV3, NDUFS1, NDUFA9, NDUFA8, NDUFB8, NDUFB9, NDUFB7, NDUFV1, NDUFS3